P4ha1 (MGI:MGI:97463)
GO-CAM causal activity model. Organism: Mus musculus.

Annotated activities:
- P4ha1 acts causally upstream of or within peptidyl-proline hydroxylation to 4-hydroxy-L-proline [direct assay: PMID 7753822]
- P4ha1 acts causally upstream of or within collagen fibril organization (occurs in cardiovascular system) [mutant phenotype: PMID 17135260]
- P4ha1 has procollagen-proline 4-dioxygenase activity [direct assay: PMID 7753822]
Other statements:
- P4ha1 (part of procollagen-proline 4-dioxygenase complex) [direct assay: PMID 7753822]